Decyl alcohol
Organism: Homo sapiens

Receptors in cell-cell communication lists:
- CFTR (Cystic fibrosis transmembrane conductance regulator): listed by MetaLinksDB; metabolite activation; score 722